Regulated entity: MPG
Type: protein
Organism: Homo sapiens
Identifier: P29372
Protein name: DNA-3-methyladenine glycosylase

Curated causal relations that act on it:
UBE2D1 (Ubiquitin-conjugating enzyme E2 D1) up-regulates the activity of MPG by binding.
  Evidence (PMID 25207814; in vitro): Here we report that MID1 catalyzes the in vitro ubiquitination of the catalytic subunit of PP2A (PP2Ac) in the absence of alpha4. In the presence of alpha4, the level of PP2Ac ubiquitination is reduced.The high molecular weight smear pattern was not as obvious, suggesting that domains within the C-terminal half of MID1 may contribute to the polyubiquitination of PP2Ac. We observed that PP2Ac was ubiquitinated in the presence of UbcH5a-c and UbcH6, similar to results obtained with MID1-catalyzed ubiquitination of alpha4 (Figure 2E)

UBE2D3 (Ubiquitin-conjugating enzyme E2 D3) up-regulates the activity of MPG by binding.
  Evidence (PMID 25207814; in vitro): Here we report that MID1 catalyzes the in vitro ubiquitination of the catalytic subunit of PP2A (PP2Ac) in the absence of alpha4. In the presence of alpha4, the level of PP2Ac ubiquitination is reduced.The high molecular weight smear pattern was not as obvious, suggesting that domains within the C-terminal half of MID1 may contribute to the polyubiquitination of PP2Ac. We observed that PP2Ac was ubiquitinated in the presence of UbcH5a-c and UbcH6, similar to results obtained with MID1-catalyzed ubiquitination of alpha4 (Figure 2E)

UBE2E1 (Ubiquitin-conjugating enzyme E2 E1) up-regulates the activity of MPG by binding.
  Evidence (PMID 25207814; in vitro): Here we report that MID1 catalyzes the in vitro ubiquitination of the catalytic subunit of PP2A (PP2Ac) in the absence of alpha4. In the presence of alpha4, the level of PP2Ac ubiquitination is reduced.The high molecular weight smear pattern was not as obvious, suggesting that domains within the C-terminal half of MID1 may contribute to the polyubiquitination of PP2Ac. We observed that PP2Ac was ubiquitinated in the presence of UbcH5a-c and UbcH6, similar to results obtained with MID1-catalyzed ubiquitination of alpha4 (Figure 2E)

ATM (Serine-protein kinase ATM) up-regulates the activity of MPG by phosphorylation at Ser172 (YFCMNISsQGDGACV).
  Evidence (PMID 25100205; Homo sapiens): ATM phosphorylates MPG at serine 172 (XREF_FIG). In summary, our results show that ATM and MPG are directly associated in vitro and in vivo, phosphorylation of MPG at serine 172 is dependent on ATM and that of loss of phospho ATM reduces MPG glycosylase activity.